One subsystem of OptFlux repository model iLB1027, a genome-scale metabolic model of an organism that the file does not name: 13 reactions and 23 genes.
The model file names no subsystems; reactions are grouped by the subsystem or pathway that their identifiers have in BiGG, VMH, KEGG or MetaCyc, so a group may be only a fragment of its pathway.

1. Glucose-6-phosphate isomerase, EC 5.3.1.9
   D-Glucose 6-phosphate <=> D-Fructose 6-phosphate  (cytoplasm)
   Genes: G_301207 or G_305326

2. 6-phosphofructokinase, EC 2.7.1.11
   ATP + D-Fructose 6-phosphate => ADP + H+ + D-Fructose 1,6-bisphosphate  (cytoplasm)
   Genes: ((G_309441 or G_302463) or G_307263) or G_307399

3. beta-D-Fructose 1,6-bisphosphate 1-phosphohydrolase, cytosolic, EC 3.1.3.11
   D-Fructose 1,6-bisphosphate + H2O => D-Fructose 6-phosphate + Phosphate  (cytoplasm)
   Genes: G_303043

4. fructose-bisphosphate aldolase_cytosolic, EC 4.1.2.13
   D-Fructose 1,6-bisphosphate <=> D-Glyceraldehyde 3-phosphate + Dihydroxyacetone phosphate  (cytoplasm)
   Genes: G_300847 or G_306523

5. triose-phosphate isomerase_cytosolic, EC 5.3.1.1
   D-Glyceraldehyde 3-phosphate <=> Dihydroxyacetone phosphate  (cytoplasm)
   Genes: G_308500

6. pyruvate kinase, cytoplasmic, EC 2.7.1.40
   ADP + H+ + Phosphoenolpyruvate => ATP + Pyruvate  (cytoplasm)
   Genes: ((G_311084 or G_300925) or G_303934) or G_301920

7. Triose-phosphate isomerase, chloroplast, EC 5.3.1.1
   D-Glyceraldehyde 3-phosphate <=> Dihydroxyacetone phosphate  (chloroplast)
   Genes: G_311364 or G_309466

8. Phosphoenolpyruvate carboxykinase
   ATP + Oxaloacetate => ADP + Phosphoenolpyruvate + CO2  (mitochondrion)
   Genes: G_307135

9. enolase, mitochondria, EC 4.2.1.11
   H2O + Phosphoenolpyruvate <=> 2-Phospho-D-glycerate  (mitochondrion)
   Genes: G_304097

10. pyruvate kinase, mitochondrial, EC 2.7.1.40
   ADP + Phosphoenolpyruvate + H+ => ATP + Pyruvate  (mitochondrion)
   Genes: G_307209 or G_309122

11. Phosphoglycerate kinase, chloroplast, EC 2.7.2.3
   3-Phospho-D-glycerate + ATP <=> 3-Phospho-D-glyceroyl phosphate + ADP  (chloroplast)
   Genes: G_302488

12. phosphoglycerate kinase, mitochondria, EC 2.7.2.3
   3-Phospho-D-glycerate + ATP <=> ADP + 3-Phospho-D-glyceroyl phosphate  (mitochondrion)
   Genes: G_307051

13. phosphoglycerate kinase, cytoplasmic, EC 2.7.2.3
   ATP + 3-Phospho-D-glycerate <=> ADP + 3-Phospho-D-glyceroyl phosphate  (cytoplasm)
   Genes: G_306677

Genes: G_304097, G_309441, G_302463, G_307263, G_307399, G_301207, G_305326, G_303043, G_311084, G_300925, G_303934, G_301920, G_307209, G_309122, G_311364, G_309466, G_308500, G_307135, G_302488, G_307051, G_306677, G_300847, G_306523

Subsystem: Glycolysis / Gluconeogenesis